Curated chemical-gene interactions, Comparative Toxicogenomics Database
Organism: Rattus norvegicus

Interactions in context:
- [the compound results in increased abundance of 2,4-Dichlorophenoxyacetic Acid] promotes the reaction [Ethanol results in increased expression of CASP3 mRNA] (PMID 36085217)
- [the compound results in increased abundance of 2,4-Dichlorophenoxyacetic Acid] which results in increased expression of CASP3 mRNA (PMID 36085217)
- Ethanol promotes the reaction [[the compound results in increased abundance of 2,4-Dichlorophenoxyacetic Acid] which results in increased expression of CASP3 mRNA] (PMID 36085217)
- [the compound results in increased abundance of 2,4-Dichlorophenoxyacetic Acid] affects the reaction [Ethanol results in increased expression of CASP8 mRNA] (PMID 36085217)
- [the compound results in increased abundance of 2,4-Dichlorophenoxyacetic Acid] which results in increased expression of CASP8 mRNA (PMID 36085217)
- Ethanol affects the reaction [[the compound results in increased abundance of 2,4-Dichlorophenoxyacetic Acid] which results in increased expression of CASP8 mRNA] (PMID 36085217)
- [the compound results in increased abundance of 2,4-Dichlorophenoxyacetic Acid] promotes the reaction [Ethanol results in increased expression of CASP9 mRNA] (PMID 36085217)
- [the compound results in increased abundance of 2,4-Dichlorophenoxyacetic Acid] which results in increased expression of CASP9 mRNA (PMID 36085217)
- Ethanol promotes the reaction [[the compound results in increased abundance of 2,4-Dichlorophenoxyacetic Acid] which results in increased expression of CASP9 mRNA] (PMID 36085217)
- [the compound results in increased abundance of 2,4-Dichlorophenoxyacetic Acid] promotes the reaction [Ethanol results in decreased activity of CAT protein] (PMID 36085217)
- [the compound results in increased abundance of 2,4-Dichlorophenoxyacetic Acid] which results in decreased activity of CAT protein (PMID 36085217)
- Ethanol promotes the reaction [[the compound results in increased abundance of 2,4-Dichlorophenoxyacetic Acid] which results in decreased activity of CAT protein] (PMID 36085217)
- [the compound results in increased abundance of 2,4-Dichlorophenoxyacetic Acid] affects the reaction [Ethanol results in increased expression of CCL2 mRNA] (PMID 36085217)
- [the compound results in increased abundance of 2,4-Dichlorophenoxyacetic Acid] which results in increased expression of CCL2 mRNA (PMID 36085217)
- Ethanol promotes the reaction [[the compound results in increased abundance of 2,4-Dichlorophenoxyacetic Acid] which results in increased expression of CCL2 mRNA] (PMID 36085217)
- [the compound results in increased abundance of 2,4-Dichlorophenoxyacetic Acid] promotes the reaction [Ethanol results in increased expression of CYP2E1 mRNA] (PMID 36085217)
- [the compound results in increased abundance of 2,4-Dichlorophenoxyacetic Acid] which results in increased expression of CYP2E1 mRNA (PMID 36085217)
- Ethanol promotes the reaction [[the compound results in increased abundance of 2,4-Dichlorophenoxyacetic Acid] which results in increased expression of CYP2E1 mRNA] (PMID 36085217)
- [the compound results in increased abundance of 2,4-Dichlorophenoxyacetic Acid] promotes the reaction [Ethanol results in increased expression of GPT protein] (PMID 36085217)
- [the compound results in increased abundance of 2,4-Dichlorophenoxyacetic Acid] which results in increased expression of GPT protein (PMID 36085217)
- Ethanol promotes the reaction [[the compound results in increased abundance of 2,4-Dichlorophenoxyacetic Acid] which results in increased expression of GPT protein] (PMID 36085217)
- [the compound results in increased abundance of 2,4-Dichlorophenoxyacetic Acid] promotes the reaction [Ethanol results in increased expression of PARP1 mRNA] (PMID 36085217)
- [the compound results in increased abundance of 2,4-Dichlorophenoxyacetic Acid] which results in increased expression of PARP1 mRNA (PMID 36085217)
- Ethanol promotes the reaction [[the compound results in increased abundance of 2,4-Dichlorophenoxyacetic Acid] which results in increased expression of PARP1 mRNA] (PMID 36085217)
- [the compound results in increased abundance of 2,4-Dichlorophenoxyacetic Acid] promotes the reaction [Ethanol results in increased expression of PTGS2 mRNA] (PMID 36085217)
- [the compound results in increased abundance of 2,4-Dichlorophenoxyacetic Acid] which results in increased expression of PTGS2 mRNA (PMID 36085217)
- Ethanol promotes the reaction [[the compound results in increased abundance of 2,4-Dichlorophenoxyacetic Acid] which results in increased expression of PTGS2 mRNA] (PMID 36085217)
- [the compound results in increased abundance of 2,4-Dichlorophenoxyacetic Acid] promotes the reaction [Ethanol results in increased expression of RELA mRNA] (PMID 36085217)
- [the compound results in increased abundance of 2,4-Dichlorophenoxyacetic Acid] which results in increased expression of RELA mRNA (PMID 36085217)
- Ethanol promotes the reaction [[the compound results in increased abundance of 2,4-Dichlorophenoxyacetic Acid] which results in increased expression of RELA mRNA] (PMID 36085217)
- [the compound results in increased abundance of 2,4-Dichlorophenoxyacetic Acid] affects the reaction [Ethanol results in increased expression of TGFB1 mRNA] (PMID 36085217)
- [the compound results in increased abundance of 2,4-Dichlorophenoxyacetic Acid] which results in increased expression of TGFB1 mRNA (PMID 36085217)
- Ethanol affects the reaction [[the compound results in increased abundance of 2,4-Dichlorophenoxyacetic Acid] which results in increased expression of TGFB1 mRNA] (PMID 36085217)
- [the compound results in increased abundance of 2,4-Dichlorophenoxyacetic Acid] promotes the reaction [Ethanol results in increased expression of TNF mRNA] (PMID 36085217)
- [the compound results in increased abundance of 2,4-Dichlorophenoxyacetic Acid] which results in increased expression of TNF mRNA (PMID 36085217)
- Ethanol promotes the reaction [[the compound results in increased abundance of 2,4-Dichlorophenoxyacetic Acid] which results in increased expression of TNF mRNA] (PMID 36085217)
- [the compound results in increased abundance of 2,4-Dichlorophenoxyacetic Acid] promotes the reaction [Ethanol results in increased expression of TP53 mRNA] (PMID 36085217)
- [the compound results in increased abundance of 2,4-Dichlorophenoxyacetic Acid] which results in increased expression of TP53 mRNA (PMID 36085217)
- Ethanol promotes the reaction [[the compound results in increased abundance of 2,4-Dichlorophenoxyacetic Acid] which results in increased expression of TP53 mRNA] (PMID 36085217)

Effects on cell and tissue processes:
- [the compound results in increased abundance of 2,4-Dichlorophenoxyacetic Acid] promotes the reaction [Ethanol results in increased DNA catabolic process, endonucleolytic], in Blood (PMID 36085217)
- [the compound results in increased abundance of 2,4-Dichlorophenoxyacetic Acid] which results in increased DNA catabolic process, endonucleolytic, in Blood (PMID 36085217)
- Ethanol promotes the reaction [[the compound results in increased abundance of 2,4-Dichlorophenoxyacetic Acid] which results in increased DNA catabolic process, endonucleolytic], in Blood (PMID 36085217)
- [the compound results in increased abundance of 2,4-Dichlorophenoxyacetic Acid] promotes the reaction [[Ethanol affects glutathione metabolic process] which results in decreased abundance of Glutathione], in Blood (PMID 36085217)
- [the compound results in increased abundance of 2,4-Dichlorophenoxyacetic Acid] promotes the reaction [[Ethanol affects glutathione metabolic process] which results in decreased abundance of Glutathione], in Liver (PMID 36085217)
- [the compound results in increased abundance of 2,4-Dichlorophenoxyacetic Acid] promotes the reaction [[Ethanol affects glutathione metabolic process] which results in decreased abundance of Glutathione], in Kidney (PMID 36085217)
- [the compound results in increased abundance of 2,4-Dichlorophenoxyacetic Acid] promotes the reaction [[Ethanol affects glutathione metabolic process] which results in decreased abundance of Glutathione], in Heart (PMID 36085217)
- [the compound results in increased abundance of 2,4-Dichlorophenoxyacetic Acid] promotes the reaction [[Ethanol affects glutathione metabolic process] which results in decreased abundance of Glutathione], in Brain (PMID 36085217)
- [the compound results in increased abundance of 2,4-Dichlorophenoxyacetic Acid] promotes the reaction [[Ethanol affects glutathione metabolic process] which results in decreased abundance of Glutathione], in Lung (PMID 36085217)
- [the compound results in increased abundance of 2,4-Dichlorophenoxyacetic Acid] promotes the reaction [[Ethanol affects glutathione metabolic process] which results in decreased abundance of Glutathione], in Testis (PMID 36085217)
- [the compound results in increased abundance of 2,4-Dichlorophenoxyacetic Acid] which affects glutathione metabolic process, in Blood (PMID 36085217)
- [the compound results in increased abundance of 2,4-Dichlorophenoxyacetic Acid] which affects glutathione metabolic process, in Liver (PMID 36085217)
- [the compound results in increased abundance of 2,4-Dichlorophenoxyacetic Acid] which affects glutathione metabolic process, in Kidney (PMID 36085217)
- [the compound results in increased abundance of 2,4-Dichlorophenoxyacetic Acid] which affects glutathione metabolic process, in Heart (PMID 36085217)
- [the compound results in increased abundance of 2,4-Dichlorophenoxyacetic Acid] which affects glutathione metabolic process, in Brain (PMID 36085217)
- [the compound results in increased abundance of 2,4-Dichlorophenoxyacetic Acid] which affects glutathione metabolic process, in Lung (PMID 36085217)
- [the compound results in increased abundance of 2,4-Dichlorophenoxyacetic Acid] which affects glutathione metabolic process, in Testis (PMID 36085217)
- [[the compound results in increased abundance of 2,4-Dichlorophenoxyacetic Acid] which affects glutathione metabolic process] which results in decreased abundance of Glutathione, in Blood (PMID 36085217)
- [[the compound results in increased abundance of 2,4-Dichlorophenoxyacetic Acid] which affects glutathione metabolic process] which results in decreased abundance of Glutathione, in Liver (PMID 36085217)
- [[the compound results in increased abundance of 2,4-Dichlorophenoxyacetic Acid] which affects glutathione metabolic process] which results in decreased abundance of Glutathione, in Kidney (PMID 36085217)
- [[the compound results in increased abundance of 2,4-Dichlorophenoxyacetic Acid] which affects glutathione metabolic process] which results in decreased abundance of Glutathione, in Heart (PMID 36085217)
- [[the compound results in increased abundance of 2,4-Dichlorophenoxyacetic Acid] which affects glutathione metabolic process] which results in decreased abundance of Glutathione, in Brain (PMID 36085217)
- [[the compound results in increased abundance of 2,4-Dichlorophenoxyacetic Acid] which affects glutathione metabolic process] which results in decreased abundance of Glutathione, in Lung (PMID 36085217)
- [[the compound results in increased abundance of 2,4-Dichlorophenoxyacetic Acid] which affects glutathione metabolic process] which results in decreased abundance of Glutathione, in Testis (PMID 36085217)
- Ethanol promotes the reaction [[[the compound results in increased abundance of 2,4-Dichlorophenoxyacetic Acid] which affects glutathione metabolic process] which results in decreased abundance of Glutathione], in Blood (PMID 36085217)
- Ethanol promotes the reaction [[[the compound results in increased abundance of 2,4-Dichlorophenoxyacetic Acid] which affects glutathione metabolic process] which results in decreased abundance of Glutathione], in Liver (PMID 36085217)
- Ethanol promotes the reaction [[[the compound results in increased abundance of 2,4-Dichlorophenoxyacetic Acid] which affects glutathione metabolic process] which results in decreased abundance of Glutathione], in Kidney (PMID 36085217)
- Ethanol promotes the reaction [[[the compound results in increased abundance of 2,4-Dichlorophenoxyacetic Acid] which affects glutathione metabolic process] which results in decreased abundance of Glutathione], in Heart (PMID 36085217)
- Ethanol promotes the reaction [[[the compound results in increased abundance of 2,4-Dichlorophenoxyacetic Acid] which affects glutathione metabolic process] which results in decreased abundance of Glutathione], in Lung (PMID 36085217)
- Ethanol promotes the reaction [[[the compound results in increased abundance of 2,4-Dichlorophenoxyacetic Acid] which affects glutathione metabolic process] which results in decreased abundance of Glutathione], in Testis (PMID 36085217)
- [the compound results in increased abundance of 2,4-Dichlorophenoxyacetic Acid] promotes the reaction [[Ethanol results in increased lipid oxidation] which results in increased abundance of Malondialdehyde], in Blood (PMID 36085217)
- [the compound results in increased abundance of 2,4-Dichlorophenoxyacetic Acid] promotes the reaction [[Ethanol results in increased lipid oxidation] which results in increased abundance of Malondialdehyde], in Liver (PMID 36085217)
- [the compound results in increased abundance of 2,4-Dichlorophenoxyacetic Acid] promotes the reaction [[Ethanol results in increased lipid oxidation] which results in increased abundance of Malondialdehyde], in Brain (PMID 36085217)
- [the compound results in increased abundance of 2,4-Dichlorophenoxyacetic Acid] promotes the reaction [[Ethanol results in increased lipid oxidation] which results in increased abundance of Malondialdehyde], in Testis (PMID 36085217)
- [the compound results in increased abundance of 2,4-Dichlorophenoxyacetic Acid] which results in increased lipid oxidation, in Blood (PMID 36085217)
- [the compound results in increased abundance of 2,4-Dichlorophenoxyacetic Acid] which results in increased lipid oxidation, in Liver (PMID 36085217)
- [the compound results in increased abundance of 2,4-Dichlorophenoxyacetic Acid] which results in increased lipid oxidation, in Kidney (PMID 36085217)
- [the compound results in increased abundance of 2,4-Dichlorophenoxyacetic Acid] which results in increased lipid oxidation, in Heart (PMID 36085217)
- [the compound results in increased abundance of 2,4-Dichlorophenoxyacetic Acid] which results in increased lipid oxidation, in Brain (PMID 36085217)
- [the compound results in increased abundance of 2,4-Dichlorophenoxyacetic Acid] which results in increased lipid oxidation, in Lung (PMID 36085217)
- [the compound results in increased abundance of 2,4-Dichlorophenoxyacetic Acid] which results in increased lipid oxidation, in Testis (PMID 36085217)
- [[the compound results in increased abundance of 2,4-Dichlorophenoxyacetic Acid] which results in increased lipid oxidation] which results in increased abundance of Malondialdehyde, in Blood (PMID 36085217)
- [[the compound results in increased abundance of 2,4-Dichlorophenoxyacetic Acid] which results in increased lipid oxidation] which results in increased abundance of Malondialdehyde, in Liver (PMID 36085217)
- [[the compound results in increased abundance of 2,4-Dichlorophenoxyacetic Acid] which results in increased lipid oxidation] which results in increased abundance of Malondialdehyde, in Kidney (PMID 36085217)
- [[the compound results in increased abundance of 2,4-Dichlorophenoxyacetic Acid] which results in increased lipid oxidation] which results in increased abundance of Malondialdehyde, in Heart (PMID 36085217)
- [[the compound results in increased abundance of 2,4-Dichlorophenoxyacetic Acid] which results in increased lipid oxidation] which results in increased abundance of Malondialdehyde, in Brain (PMID 36085217)
- [[the compound results in increased abundance of 2,4-Dichlorophenoxyacetic Acid] which results in increased lipid oxidation] which results in increased abundance of Malondialdehyde, in Lung (PMID 36085217)
- [[the compound results in increased abundance of 2,4-Dichlorophenoxyacetic Acid] which results in increased lipid oxidation] which results in increased abundance of Malondialdehyde, in Testis (PMID 36085217)
- Ethanol promotes the reaction [[[the compound results in increased abundance of 2,4-Dichlorophenoxyacetic Acid] which results in increased lipid oxidation] which results in increased abundance of Malondialdehyde], in Blood (PMID 36085217)
- Ethanol promotes the reaction [[[the compound results in increased abundance of 2,4-Dichlorophenoxyacetic Acid] which results in increased lipid oxidation] which results in increased abundance of Malondialdehyde], in Liver (PMID 36085217)
- Ethanol promotes the reaction [[[the compound results in increased abundance of 2,4-Dichlorophenoxyacetic Acid] which results in increased lipid oxidation] which results in increased abundance of Malondialdehyde], in Kidney (PMID 36085217)
- Ethanol promotes the reaction [[[the compound results in increased abundance of 2,4-Dichlorophenoxyacetic Acid] which results in increased lipid oxidation] which results in increased abundance of Malondialdehyde], in Heart (PMID 36085217)
- Ethanol promotes the reaction [[[the compound results in increased abundance of 2,4-Dichlorophenoxyacetic Acid] which results in increased lipid oxidation] which results in increased abundance of Malondialdehyde], in Lung (PMID 36085217)
- Ethanol promotes the reaction [[[the compound results in increased abundance of 2,4-Dichlorophenoxyacetic Acid] which results in increased lipid oxidation] which results in increased abundance of Malondialdehyde], in Testis (PMID 36085217)
- [the compound results in increased abundance of 2,4-Dichlorophenoxyacetic Acid] promotes the reaction [Ethanol results in decreased superoxide dismutase activity], in Erythrocytes (PMID 36085217)
- [the compound results in increased abundance of 2,4-Dichlorophenoxyacetic Acid] promotes the reaction [Ethanol results in decreased superoxide dismutase activity], in Liver (PMID 36085217)
- [the compound results in increased abundance of 2,4-Dichlorophenoxyacetic Acid] promotes the reaction [Ethanol results in decreased superoxide dismutase activity], in Kidney (PMID 36085217)
- [the compound results in increased abundance of 2,4-Dichlorophenoxyacetic Acid] promotes the reaction [Ethanol results in decreased superoxide dismutase activity], in Heart (PMID 36085217)
- [the compound results in increased abundance of 2,4-Dichlorophenoxyacetic Acid] promotes the reaction [Ethanol results in decreased superoxide dismutase activity], in Brain (PMID 36085217)
- [the compound results in increased abundance of 2,4-Dichlorophenoxyacetic Acid] promotes the reaction [Ethanol results in decreased superoxide dismutase activity], in Lung (PMID 36085217)
- [the compound results in increased abundance of 2,4-Dichlorophenoxyacetic Acid] promotes the reaction [Ethanol results in decreased superoxide dismutase activity], in Testis (PMID 36085217)
- [the compound results in increased abundance of 2,4-Dichlorophenoxyacetic Acid] which results in decreased superoxide dismutase activity, in Erythrocytes (PMID 36085217)
- [the compound results in increased abundance of 2,4-Dichlorophenoxyacetic Acid] which results in decreased superoxide dismutase activity, in Liver (PMID 36085217)
- [the compound results in increased abundance of 2,4-Dichlorophenoxyacetic Acid] which results in decreased superoxide dismutase activity, in Kidney (PMID 36085217)
- [the compound results in increased abundance of 2,4-Dichlorophenoxyacetic Acid] which results in decreased superoxide dismutase activity, in Heart (PMID 36085217)
- [the compound results in increased abundance of 2,4-Dichlorophenoxyacetic Acid] which results in decreased superoxide dismutase activity, in Brain (PMID 36085217)
- [the compound results in increased abundance of 2,4-Dichlorophenoxyacetic Acid] which results in decreased superoxide dismutase activity, in Lung (PMID 36085217)
- [the compound results in increased abundance of 2,4-Dichlorophenoxyacetic Acid] which results in decreased superoxide dismutase activity, in Testis (PMID 36085217)
- Ethanol promotes the reaction [[the compound results in increased abundance of 2,4-Dichlorophenoxyacetic Acid] which results in decreased superoxide dismutase activity], in Erythrocytes (PMID 36085217)
- Ethanol promotes the reaction [[the compound results in increased abundance of 2,4-Dichlorophenoxyacetic Acid] which results in decreased superoxide dismutase activity], in Liver (PMID 36085217)
- Ethanol promotes the reaction [[the compound results in increased abundance of 2,4-Dichlorophenoxyacetic Acid] which results in decreased superoxide dismutase activity], in Kidney (PMID 36085217)
- Ethanol promotes the reaction [[the compound results in increased abundance of 2,4-Dichlorophenoxyacetic Acid] which results in decreased superoxide dismutase activity], in Heart (PMID 36085217)
- Ethanol promotes the reaction [[the compound results in increased abundance of 2,4-Dichlorophenoxyacetic Acid] which results in decreased superoxide dismutase activity], in Brain (PMID 36085217)
- Ethanol promotes the reaction [[the compound results in increased abundance of 2,4-Dichlorophenoxyacetic Acid] which results in decreased superoxide dismutase activity], in Testis (PMID 36085217)

Compound: 2,4-dichlorophenoxyacetic acid isooctyl ester (MeSH C046635)
